Reaction: Pelletierine <=> N-Methylpelletierine
KEGG reaction R05131

## Equation
Pelletierine <=> N-Methylpelletierine

## Compounds
  Pelletierine (C06182, C8H15NO)
  N-Methylpelletierine (C06184, C9H17NO)

## Substrate-product pairs
  Pelletierine / N-Methylpelletierine (RC01198)

## Pathways
  Tropane, piperidine and pyridine alkaloid biosynthesis (map00960)
  Biosynthesis of secondary metabolites (map01110)

## Comment
  incomplete reaction
  enzyme not yet characterized
